Schematic model: the mechanisms through which huaier extract inhibits the growth of prostate cancer
Huaier Extract Inhibits Prostate Cancer Growth via Targeting AR/AR-V7 Pathway. Zhengfang Liu, et al. Front Oncol. 2021;11:615568. PMC7940541, F7

A schematic model: the mechanisms through which huaier extract inhibits the growth of prostate cancer. The effects of huaier extract in prostate cancer shown in this study are: (1) down-regulation the expression of AR-FL/AR-V7 both in mRNA and protein levels via targeting SMYD3 signal pathway and USP14 related ubiquitin–proteasome system; (2) reducing the nuclear translocation of AR-FL as well as the nuclear accumulation of AR-V7, which, in turn, inhibits their transcriptional activity as transcription factors to their target genes; (3) enhancing enzalutamide treatment.

Candidate Homo sapiens genes, from OCR of the figure and alias matching: AR, USP14, TMPRSS2, KLK3, SMYD3
